Reactions and enzymes of one metabolic pathway
-  (EC 2.1.1): Isoandrocymbine + S-Adenosyl-L-methionine <=> O-Methylandrocymbine + S-Adenosyl-L-homocysteine
   note: natural substrates
   ids: KEGG R08449; MetaCyc RXN-9207
-  (EC 2.3.1): Deacetylcolchicine + Acetyl-CoA <=> Colchicine + CoA
   note: natural substrates
   ids: KEGG R08453; MetaCyc RXN-9210
-  (EC 1.14.13): O-methylandrocymbine + dioxygen = N-formyldemecolcine + H2O
   note: natural substrates
   ids: MetaCyc RXN-13556
-  (EC 1.14.19): (S)-autumnaline + reduced [NADPH-hemoprotein reductase] + dioxygen = (S)-isoandrocymbine + oxidized [NADPH-hemoprotein reductase] + H2O
   note: natural substrates, generic, protein
   ids: MetaCyc RXN-9206
-  (EC 1.14.13): demecolcine + NADPH + dioxygen + H+ = deacetylcolchicine + NADP+ + H2O + formaldehyde
   note: Its an hypothetical reaction.|CITS: [RUEFFER98]| ; natural substrates
   ids: MetaCyc RXN-9209
-  (EC 3.5.1); no enzyme assigned: N-Formyldemecolcine + H2O <=> Demecolcine + Formate
   note: natural substrates
   ids: KEGG R08451; MetaCyc RXN-13557
Gene names in square brackets are Swiss-Prot proteins with that EC number.

Pathway: colchicine biosynthesis (MetaCyc pathway; reactions matched in BKMS-react)